Reaction class: C6a-C8y:O6a+*-*+N4x:C8y+O6a-C8y+O5x; N1a-N4x:*-C8y:C5a-C8y
KEGG reaction class RC00653 (atom-type changes at the reaction centre, the different atoms and the matched atoms)

## Substrate-product pairs
* Xanthine / 5-Ureido-4-imidazole carboxylate

## Reactions
* Xanthine + H2O <=> 5-Ureido-4-imidazole carboxylate (R02141)

## Pathways
* Purine metabolism (rn00230)
* Metabolic pathways (rn01100)
